MNXR112043: (6E)-8-hydroxygeraniol:NADP+ oxidoreductase

Reaction: (6E)-8-hydroxygeraniol + 2 NADP(+) = (6E)-8-oxogeranial + 2 H(+) + 2 NADPH
Mass and charge balanced.
EC numbers: 1.1.1.324 (8-hydroxygeraniol dehydrogenase)

The same reaction in each source database:
- KEGG R08499 ((6E)-8-hydroxygeraniol:NADP+ oxidoreductase): (6E)-8-Hydroxygeraniol + 2 NADP+ <=> (6E)-8-Oxogeranial + 2 NADPH + 2 H+
- MetaCyc RXN-12961: (6E)-8-hydroxygeraniol + 2 NADP+ => (6E)-8-oxogeranial + 2 NADPH + 2 H+
- Rhea 32659: (6E)-8-hydroxygeraniol + 2 NADP(+) = (6E)-8-oxogeranial + 2 NADPH + 2 H(+)
- ModelSEED rxn14222 ((6E)-8-hydroxygeraniol:NADP+ oxidoreductase; 8-hydroxygeraniol dehydrogenase; 8-hydroxygeraniol:NADP+ oxidoreductase; R08499): 2 NADP + 8-Hydroxygeraniol = 2 NADPH + 2 H+ + 8-Oxogeranial
